ModelSEED model template for Gram-positive bacteria, version 7. Each reaction is followed by the functional roles that bring it into a model.

H2O + Maltose => 2 D-Glucose (rxn00022; conditional)
  requires: Alpha-glucosidase (EC 3.2.1.20) OR Maltodextrin glucosidase (EC 3.2.1.20) OR Alpha-glucosidase (EC 3.2.1.20) (Maltase)
D-Glucose + ADPglucose <=> ADP + TRHL (rxn13954; conditional)
H2O + TRHL <=> 2 D-Glucose (rxn00007; conditional)
  requires: Trehalase (EC 3.2.1.28) OR Cytoplasmic trehalase (EC 3.2.1.28) OR Periplasmic trehalase (EC 3.2.1.28)
Phosphate + Maltose <=> D-Glucose + beta-D-Glucose 1-phosphate (rxn01132; conditional)
  requires: Trehalose phosphorylase (EC 2.4.1.64) AND Maltose phosphorylase (EC 2.4.1.8)
beta-D-Glucose 1-phosphate <=> beta-D-Glucose 6-phosphate (rxn01967; conditional)
  requires: Beta-phosphoglucomutase (EC 5.4.2.6)
H2O + UDP-glucose => 2 H+ + Glucose-1-phosphate + UMP (rxn00212; conditional)
  requires: UDP-sugar hydrolase (EC 3.6.1.45)
ATP + H+ + Glucose-1-phosphate => ADP + alpha-D-glucose-1,6-biphosphate (rxn00696; conditional)
UDP-glucose + D-fructose-6-phosphate <=> UDP + 6-Phosphosucrose (rxn00553; conditional)
  requires: Sucrose phosphate synthase OR sucrose-phosphate synthase (EC 2.4.1.14)
H2O + 6-Phosphosucrose => Phosphate + Sucrose (rxn00578; conditional)
  requires: Sucrose-phosphate phosphatase
Phosphate + Sucrose <=> D-Fructose + Glucose-1-phosphate (rxn00577; conditional)
  requires: Sucrose phosphorylase (EC 2.4.1.7)
UDP-glucose + D-Fructose <=> UDP + Sucrose (rxn00579; conditional)
FAD + H+ + Sucrose <=> FADH2 + 3-Ketosucrose (rxn00580; conditional)
H2O + ADPglucose <=> AMP + 2 H+ + Glucose-1-phosphate (rxn00697; conditional)
2 H+ + 2 Glucose-1-phosphate <=> D-Glucose + alpha-D-glucose-1,6-biphosphate (rxn00705; conditional)
H2O + Celloheptaose <=> D-Glucose + Cellohexaose (rxn03487; conditional)
H2O + Cellohexaose <=> D-Glucose + Cellopentaose (rxn03488; conditional)
H2O + Cellopentaose <=> D-Glucose + Cellotetraose (rxn02696; conditional)
H2O + Cellotetraose <=> D-Glucose + Cellotriose (rxn02695; conditional)
H2O + Cellotriose <=> D-Glucose + CELB (rxn01051; conditional)
  requires: putative cellulose 1,4-beta-cellobiosidase AND 1,4-beta-cellobiosidase
H2O + CELB => 2 beta-D-Glucose (rxn00020; conditional)
H2O + GDP-glucose <=> 2 H+ + Glucose-1-phosphate + GMP (rxn00919; conditional)
H+ + Glucose-1-phosphate + 1,3-Bisphospho-D-glycerate <=> 3-Phosphoglycerate + alpha-D-glucose-1,6-biphosphate (rxn01215; conditional)
Maltose <=> TRHL (rxn01134; conditional)
  requires: Trehalose synthase (EC 5.4.99.16)
Phosphate + TRHL <=> D-Glucose + beta-D-Glucose 1-phosphate (rxn01966; conditional)
  requires: Trehalose phosphorylase (EC 2.4.1.64) AND Maltose phosphorylase (EC 2.4.1.8)
H2O + Trehalose 6-phosphate <=> D-Glucose + D-glucose-6-phosphate (rxn00606; conditional)
  requires: Trehalose-6-phosphate hydrolase (EC 3.2.1.93)
Phosphate + CELB <=> D-Glucose + Glucose-1-phosphate (rxn00698; conditional)
  requires: cellobiose phosphorylase (EC 2.4.1.20)
H2O + Starch <=> D-Glucose + Amylose (rxn06094; conditional)
Phosphate + Starch <=> Glucose-1-phosphate + Amylose (rxn06096; conditional)
H2O + Cyclomaltodextrin <=> Maltodextrin (rxn06316; conditional)
Maltose + Protein N-pros-phosphohistidine <=> maltose-6-phosphate + Protein histidine (rxn06592; conditional)
H2O + maltose-6-phosphate => D-Glucose + D-glucose-6-phosphate (rxn00607; conditional)
  requires: Maltose-6'-phosphate glucosidase (EC 3.2.1.122)
H2O + CELB => 2 D-Glucose (rxn00222; conditional)
  requires: Beta-glucosidase (EC 3.2.1.21) OR Periplasmic beta-glucosidase (EC 3.2.1.21)
H2O + Trehalose 6-phosphate => Phosphate + TRHL (rxn02004; conditional)
  requires: Trehalose-6-phosphate phosphatase (EC 3.1.3.12)
TRHL + Protein N-pros-phosphohistidine <=> Trehalose 6-phosphate + Protein histidine (rxn11965; conditional)
H2O + 6-Phosphosucrose <=> D-glucose-6-phosphate + D-Fructose (rxn02760; conditional)
  requires: Sucrose-6-phosphate hydrolase (EC 3.2.1.B3)
Sucrose + Protein N-pros-phosphohistidine <=> 6-Phosphosucrose + Protein histidine (rxn05899; conditional)

These steps belong to the pathway Starch and sucrose metabolism.